ModelSEED biochemistry: EC 2.3.1 (part 1 of 11)

1278 reactions.

rxn00281 | rxn00281 | Acetyl-CoA + L-Alanine <=> CoA + 2-Amino-4-oxopentanoate | EC 2.3.1.-
rxn00316 | acetyl-CoA:L-lysine N6-acetyltransferase | Acetyl-CoA + L-Lysine <=> CoA + H+ + N6-Acetyl-L-lysine | EC 2.3.1.-; dG'0 -6.0 +/- 0.6 kcal/mol (eQuilibrator); KEGG R00454; Rhea 69476, 69477, 69478, 69479
rxn00598 | Succinyl-CoA:acetyl-CoA C-acyltransferase | Acetyl-CoA + Succinyl-CoA <=> CoA + 3-Oxoadipyl-CoA | EC 2.3.1.-, 2.3.1.16, 2.3.1.174; dG'0 7.6 +/- 0.7 kcal/mol (eQuilibrator); KEGG R00829; MetaCyc RXN-3641; BiGG 3OXACOA, 3OXCOAT; Rhea 19481, 19482, 19483, 19484; also called 3-oxoadipyl-CoA thiolase; beta-ketoadipyl coa thiolase; beta-ketoadipyl-CoA thiolase; succinyl-CoA:acetyl-CoA C-succinyltransferase
rxn00670 | propanoyl-CoA:phosphate propanoyltransferase | Phosphate + Propionyl-CoA <=> CoA + Propionyl phosphate | EC 2.3.1.-, 2.3.1.222, 2.3.1.8; KEGG R00921; MetaCyc PTAALT-RXN; BiGG PTA2, PTA2r, PTAr_ppa; Rhea 28046, 28047, 28048, 28049; also called Phosphate acetyltransferase
rxn01551 | R02152 | Acetyl-CoA + Histamine <=> CoA + 2 H+ + 4-(beta-Acetylaminoethyl)imidazole | EC 2.3.1.-; dG'0 -3.5 +/- 0.6 kcal/mol (eQuilibrator); KEGG R02152; not balanced as written (MI:+:-1/H:1|CI:1)
rxn03268 | R04777 | Glycine + 4-Hydroxyphenylacetyl-CoA <=> CoA + H+ + p-Hydroxyphenylacetylglycine | EC 2.3.1.-; dG'0 -4.4 +/- 0.7 kcal/mol (eQuilibrator); KEGG R04777
rxn03796 | R05506 | CoA + Benzoyl acetyl-CoA <=> Acetyl-CoA + Benzoyl-CoA | EC 2.3.1.-, 2.3.1.16; dG'0 -7.4 +/- 0.4 kcal/mol (eQuilibrator); KEGG R05506; MetaCyc RXN-2006
rxn03866 | R05586 | CoA + 3-Ketopimelyl-CoA <=> Acetyl-CoA + Glutaryl-CoA | EC 2.3.1.-; dG'0 -7.4 +/- 0.4 kcal/mol (eQuilibrator); KEGG R05586; MetaCyc RXN-8032; also called 3-ketopimelyl-CoA thiolase; dicarboxylate 3oxoacyl-coa thiolase (c7:0)
rxn03867 | R05587 | CoA + Benzoylsuccinyl-CoA <=> Succinyl-CoA + Benzoyl-CoA | EC 2.3.1.-, 2.3.1.M17; dG'0 -6.7 +/- 0.7 kcal/mol (eQuilibrator); KEGG R05587; MetaCyc RXN-904
rxn04277 | 2,6-Dimethyl-5-methylene-3-oxo-heptanoyl-CoA C-acetyltransferase | CoA + 2,6-Dimethyl-5-methylene-3-oxo-heptanoyl-CoA <=> Propionyl-CoA + 3-Isopropylbut-3-enoyl-CoA | EC 2.3.1.-; KEGG R06414
rxn04399 | rxn04399 | Cyanidin 3-O-glucoside <=> Cyanidin 3-O-(6-O-p-coumaroyl)glucoside | EC 2.3.1.-; not balanced as written (MI:C:9/H:6/O:2)
rxn04400 | rxn04400 | Cyanin <=> Shisonin | EC 2.3.1.-; not balanced as written (MI:C:9/H:6/O:2)
rxn04566 | branched chain alpha-keto acid dehydrogenase E2 subunit (din3) | Tropine <=> Acetyltropine | EC 2.3.1.-; not balanced as written (MI:C:2/H:2/O:1)
rxn04567 | branched chain alpha-keto acid dehydrogenase E2 subunit (din3) | Pseudotropine <=> Acetylpseudotropine | EC 2.3.1.-; not balanced as written (MI:C:2/H:2/O:1)
rxn04615 | R06800 | Malonyl-CoA + Monodemalonylsalvianin <=> CoA + Salvianin | EC 2.3.1.-, 2.3.1.214; dG'0 1.8 +/- 0.6 kcal/mol (eQuilibrator); KEGG R06800; MetaCyc RXN-8139; Rhea 35515, 35516, 35517, 35518; also called malonyl-CoA:4'''-demalonylsalvianin 4'''-O-malonyltransferase
rxn04717 | R06908 | CoA + Naphthyl-2-oxomethyl-succinyl-CoA <=> Succinyl-CoA + 2-Naphthoyl-CoA | EC 2.3.1.-; dG'0 -6.7 +/- 0.7 kcal/mol (eQuilibrator); KEGG R06908
rxn04794 | propanoyl-CoA:formate C-propanoyltransferase | CoA + 2-Oxobutyrate <=> Formate + Propionyl-CoA | EC 2.3.1.-, 2.3.1.54; KEGG R06987; MetaCyc KETOBUTFORMLY-RXN; BiGG OBTFL; Rhea 28054, 28055, 28056, 28057; also called 2-Oxobutanoate formate lyase; 2-ketobutyrate formate-lyase; acetyl-CoA:formate C-acetyltransferase; formate C-acetyltransferase
rxn05358 | 2-methylbutanoyl-CoA:[acyl-carrier-protein] transferase | 2-Methylbutyryl-CoA + ACP <=> CoA + H+ + 2-methylbutyryl-ACP | EC 2.3.1.0; not balanced as written (CI:1)
rxn05359 | 4-methyl-3-oxo-hexanoyl-ACP:malonyl-[acyl-carrier-protein] C-acyltransferase (decarboxylating) | Malonyl-acyl-carrierprotein- + 2-methylbutyryl-ACP <=> CO2 + ACP + 4-methyl-3-oxo-hexanoyl-ACP | EC 2.3.1.0; not balanced as written (CI:1)
rxn05363 | 4-methyl-hexanoyl-ACP:malonyl-[acyl-carrier-protein] C-acyltransferase (decarboxylating) | Malonyl-acyl-carrierprotein- + 4-methyl-hexanoyl-ACP <=> CO2 + ACP + 6-methyl-3-oxo-octanoyl-ACP | EC 2.3.1.0
rxn05367 | 6-methyl-octanoyl-ACP:malonyl-[acyl-carrier-protein] C-acyltransferase (decarboxylating) | Malonyl-acyl-carrierprotein- + 6-methyl-octanoyl-ACP <=> CO2 + ACP + 8-methyl-3-oxo-decanoyl-ACP | EC 2.3.1.0
rxn05371 | 8-methyl-decanoyl-ACP:malonyl-[acyl-carrier-protein] C-acyltransferase (decarboxylating) | Malonyl-acyl-carrierprotein- + 8-methyl-decanoyl-ACP <=> CO2 + ACP + 10-methyl-3-oxo-dodecanoyl-ACP | EC 2.3.1.0
rxn05375 | 10-methyl-dodecanoyl-ACP:malonyl-[acyl-carrier-protein] C-acyltransferase (decarboxylating) | Malonyl-acyl-carrierprotein- + 10-methyl-dodecanoyl-ACP <=> CO2 + ACP + 12-methyl-3-oxo-tetra-decanoyl-ACP | EC 2.3.1.0
rxn05379 | 12-methyl-tetra-decanoyl-ACP:malonyl-[acyl-carrier-protein] C-acyltransferase (decarboxylating) | Malonyl-acyl-carrierprotein- + 12-methyl-tetra-decanoyl-ACP <=> CO2 + ACP + 14-methyl-3-oxo-hexa-decanoyl-ACP | EC 2.3.1.0; not balanced as written (CI:1)
rxn05383 | 3-methylbutanoyl-CoA:[acyl-carrier-protein] transferase | Isovaleryl-CoA + ACP <=> CoA + H+ + isovaleryl-ACP | EC 2.3.1.0; not balanced as written (CI:1)
rxn05384 | 3-methylbutanoyl-ACP:malonyl-[acyl-carrier-protein] C-acyltransferase (decarboxylating) | Malonyl-acyl-carrierprotein- + isovaleryl-ACP <=> CO2 + ACP + 5-methyl-3-oxo-hexanoyl-ACP | EC 2.3.1.0; not balanced as written (CI:1)
rxn05388 | 5-methyl-hexanoyl-ACP:malonyl-[acyl-carrier-protein] C-acyltransferase (decarboxylating) | Malonyl-acyl-carrierprotein- + 5-methyl-hexanoyl-ACP <=> CO2 + ACP + 7-methyl-3-oxo-octanoyl-ACP | EC 2.3.1.0
rxn05392 | 7-methyl-octanoyl-ACP:malonyl-[acyl-carrier-protein] C-acyltransferase (decarboxylating) | Malonyl-acyl-carrierprotein- + 7-methyl-octanoyl-ACP <=> CO2 + ACP + 9-methyl-3-oxo-decanoyl-ACP | EC 2.3.1.0
rxn05396 | 9-methyl-decanoyl-ACP:malonyl-[acyl-carrier-protein] C-acyltransferase (decarboxylating) | Malonyl-acyl-carrierprotein- + 9-methyl-decanoyl-ACP <=> CO2 + ACP + 11-methyl-3-oxo-dodecanoyl-ACP | EC 2.3.1.0
rxn05400 | 11-methyl-dodecanoyl-ACP:malonyl-[acyl-carrier-protein] C-acyltransferase (decarboxylating) | Malonyl-acyl-carrierprotein- + 11-methyl-dodecanoyl-ACP <=> CO2 + ACP + 13-methyl-3-oxo-tetra-decanoyl-ACP | EC 2.3.1.0
rxn05404 | 13-methyl-tetra-decanoyl-ACP:malonyl-[acyl-carrier-protein] C-acyltransferase (decarboxylating) | Malonyl-acyl-carrierprotein- + 13-methyl-tetra-decanoyl-ACP <=> CO2 + ACP + 15-methyl-3-oxo-hexa-decanoyl-ACP | EC 2.3.1.0; not balanced as written (CI:1)
rxn05408 | 2-methylpropionyl-CoA:[acyl-carrier-protein] transferase | Isobutyryl-CoA + ACP <=> CoA + H+ + isobutyryl-ACP | EC 2.3.1.0; not balanced as written (CI:1)
rxn05409 | 2-methylpropionyl-ACP:malonyl-[acyl-carrier-protein] C-acyltransferase (decarboxylating) | Malonyl-acyl-carrierprotein- + isobutyryl-ACP <=> CO2 + ACP + 4-methyl-3-oxo-pentanoyl-ACP | EC 2.3.1.0; not balanced as written (CI:1)
rxn05413 | 4-methyl-pentanoyl-ACP:malonyl-[acyl-carrier-protein] C-acyltransferase (decarboxylating) | Malonyl-acyl-carrierprotein- + 4-methyl-pentanoyl-ACP <=> CO2 + ACP + 6-methyl-3-oxo-heptanoyl-ACP | EC 2.3.1.0
rxn05417 | 6-methyl-heptanoyl-ACP:malonyl-[acyl-carrier-protein] C-acyltransferase (decarboxylating) | Malonyl-acyl-carrierprotein- + 6-methyl-heptanoyl-ACP <=> CO2 + ACP + 8-methyl-3-oxo-nonanoyl-ACP | EC 2.3.1.0
rxn05421 | 8-methyl-nonanoyl-ACP:malonyl-[acyl-carrier-protein] C-acyltransferase (decarboxylating) | Malonyl-acyl-carrierprotein- + 8-methyl-nonanoyl-ACP <=> CO2 + ACP + 10-methyl-3-oxo-undecanoyl-ACP | EC 2.3.1.0
rxn05425 | 10-methyl-undecanoyl-ACP:malonyl-[acyl-carrier-protein] C-acyltransferase (decarboxylating) | Malonyl-acyl-carrierprotein- + 10-methyl-undecanoyl-ACP <=> CO2 + ACP + 12-methyl-3-oxo-tridecanoyl-ACP | EC 2.3.1.0
rxn05429 | 12-methyl-tridecanoyl-ACP:malonyl-[acyl-carrier-protein] C-acyltransferase (decarboxylating) | Malonyl-acyl-carrierprotein- + 12-methyl-tridecanoyl-ACP <=> CO2 + ACP + 14-methyl-3-oxo-pentadecanoyl-ACP | EC 2.3.1.0; not balanced as written (CI:1)
rxn05451 | 12-methyl-tetra-decanoyl-ACP:[acyl-carrier-protein] transferase | CoA + 2 H+ + 12-methyl-tetra-decanoyl-ACP <=> fa4coa + ACP | EC 2.3.1.0; not balanced as written (CI:-1)
rxn05452 | 14-methyl-hexa-decanoyl-ACP:[acyl-carrier-protein] transferase | CoA + 2 H+ + 14-methyl-hexa-decanoyl-ACP <=> fa12coa + ACP | EC 2.3.1.0; not balanced as written (CI:-1)
rxn05453 | 13-methyl-tetra-decanoyl-ACP:[acyl-carrier-protein] transferase | CoA + 2 H+ + 13-methyl-tetra-decanoyl-ACP <=> fa3coa + ACP | EC 2.3.1.0; not balanced as written (CI:-1)
rxn05454 | 15-methyl-hexa-decanoyl-ACP:[acyl-carrier-protein] transferase | CoA + 2 H+ + 15-methyl-hexa-decanoyl-ACP <=> fa11coa + ACP | EC 2.3.1.0; not balanced as written (CI:-1)
rxn05455 | 12-methyl-tridecanoyl-ACP:[acyl-carrier-protein] transferase | CoA + 2 H+ + 12-methyl-tridecanoyl-ACP <=> fa1coa + ACP | EC 2.3.1.0; not balanced as written (CI:-1)
rxn05456 | 14-methyl-pentadecanoyl-ACP:[acyl-carrier-protein] transferase | CoA + 2 H+ + 14-methyl-pentadecanoyl-ACP <=> fa6coa + ACP | EC 2.3.1.0; not balanced as written (CI:-1)
rxn05460 | 3-Oxooctodecanoyl-ACP:malonyl-[acyl-carrier-protein] C-acyltransferase (decarboxylating) | hexadecanoyl-acp + Malonyl-acyl-carrierprotein- <=> CO2 + ACP + 3-Oxooctodecanoyl-ACP | EC 2.3.1.0; not balanced as written (CI:1)
rxn06629 | rxn06629 | (R)-3-Hydroxybutanoyl-CoA <=> Poly-beta-hydroxybutyrate | EC 2.3.1.-; not balanced as written (MI:C:-21/H:-32/N:-7/O:-16/P:-3/R:2/S:-1|CI:4)
rxn06664 | Acyl-CoA:1-alkyl-sn-glycero-3-phosphate 2-O-acyltransferase | Acyl-CoA + 1-Alkyl-sn-glycero-3-phosphate <=> CoA + 2-Acyl-1-alkyl-sn-glycero-3-phosphate | EC 2.3.1.-; KEGG R04361
rxn06848 | R05075 | kdo2-lipid a + ACP <=> Lauroyl-KDO2-lipid IV(A) + Myristoyl-ACP | EC 2.3.1.-; KEGG R05075; Rhea 28438, 28439, 28440, 28441
rxn06865 | R05146 | Lauroyl-KDO2-lipid IV(A) + ACP <=> kdo2-lipid iva + Dodecanoyl-ACP | EC 2.3.1.-, 2.3.1.241; KEGG R05146; MetaCyc LAUROYLACYLTRAN-RXN; Rhea 28442, 28443, 28444, 28445
rxn07111 | R06544 | 4-Coumaroyl-CoA + Cyanidin 3-O-glucoside <=> CoA + Cyanidin 3-O-(6-O-p-coumaroyl)glucoside | EC 2.3.1.-, 2.3.1.215; KEGG R06544; MetaCyc RXN-15327, RXN-8204; also called 4-hydroxycinnamoyl-CoA:cyanidin-3-O-glucoside 6''-O-acyltransferase
rxn07112 | R06545 | 4-Coumaroyl-CoA + Cyanin <=> CoA + Shisonin | EC 2.3.1.-; dG'0 -1.3 +/- 0.6 kcal/mol (eQuilibrator); KEGG R06545; also called 4-hydroxycinnamoyl-CoA:cyanidin 3,5-O-diglucoside 6''-O-acyltransferase
rxn07125 | R06635 | Acetyl-CoA + 7 Malonyl-CoA <=> 7 CoA + 7 CO2 + 3,5,7,9,11,13,15-Heptaoxo-hexadecanoyl-[acp] | EC 2.3.1.-; KEGG R06635; not balanced as written (MI:C:-21/H:-24/N:-7/O:-16/P:-3/R:1|CI:11)
rxn07127 | R06637 | 7 Malonyl-CoA + Butyryl-CoA <=> 7 CoA + 7 CO2 + 3,5,7,9,11,13,15-Heptaoxo-octadecanoyl-[acp] | EC 2.3.1.-; KEGG R06637; not balanced as written (MI:C:-21/H:-24/N:-7/O:-16/P:-3/R:1|CI:11)
rxn07131 | R06641 | 8 Malonyl-CoA + Malonamoyl-CoA <=> 8 CoA + 8 CO2 + 18-Carbamoyl-3,5,7,9,11,13,15,17-octaoxo-octadecanoyl-[acp] | EC 2.3.1.-; KEGG R06641; not balanced as written (MI:C:-21/H:-23/N:-7/O:-16/P:-3/R:1|CI:12)
rxn07133 | R06643 | Acetyl-CoA + 9 Malonyl-CoA <=> 9 CoA + 9 CO2 + 3,5,7,9,11,13,15,17,19-Nonaoxo-eicosanoyl-[acp] | EC 2.3.1.-; KEGG R06643; not balanced as written (MI:C:-21/H:-22/N:-7/O:-16/P:-3/R:1|CI:13)
rxn07134 | R06644 | 9 Malonyl-CoA + Propionyl-CoA <=> 9 CoA + 9 CO2 + 3,5,7,9,11,13,15,17,19-Nonaoxo-henicosanoyl-[acp] | EC 2.3.1.-; KEGG R06644; not balanced as written (MI:C:-21/H:-22/N:-7/O:-16/P:-3/R:1|CI:13)
rxn07135 | R06645 | 9 Malonyl-CoA + Butyryl-CoA <=> 9 CoA + 9 CO2 + 3,5,7,9,11,13,15,17,19-Nonaoxo-docosanoyl-[acp] | EC 2.3.1.-; KEGG R06645; not balanced as written (MI:C:-21/H:-22/N:-7/O:-16/P:-3/R:1|CI:13)
rxn07259 | R07382 | Acyl-CoA + 1-(1-Alkenyl)-sn-glycero-3-phosphate <=> CoA + 2-Acyl-1-(1-alkenyl)-sn-glycero-3-phosphate | EC 2.3.1.-; KEGG R07382
rxn07471 | R07656 | Staphyloxanthin => Glycosyl-4,4'-diaponeurosporenoate | EC 2.3.1.-; KEGG R07656; not balanced as written (MI:C:15/H:28/O:1)
rxn07572 | R07758 | H+ + Malonyl-CoA + Palmitoyl-CoA <=> CoA + CO2 + 3-Oxostearoyl-CoA | EC 2.3.1.-, 2.3.1.199; KEGG R07758; MetaCyc RXN-9543; Rhea 35315, 35316, 35317, 35318; also called 3-oxo-stearoyl-[acyl-carrier protein] synthase
rxn07576 | R07762 | H+ + hexadecanoyl-acp + Malonyl-acyl-carrierprotein- <=> CO2 + ACP + 3-Oxostearoyl-[acp] | EC 2.3.1.-, 2.3.1.179, 2.3.1.41; KEGG R07762; BiGG CEM1_8, FAS2_8_1; Rhea 41916, 41917, 41918, 41919; also called 3-oxoacyl-[acyl-carrier-protein] synthase; 3-oxoacyl-[acyl-carrier-protein] synthase homolog; 3oxoacyl-acp synthase (c18:0); not balanced as written (CI:-1)
rxn07624 | R07833 | CoA + 3-Hydroxy-5-oxohexanoyl-CoA <=> Acetyl-CoA + (S)-3-Hydroxybutyryl-CoA | EC 2.3.1.-; dG'0 -9.5 +/- 0.7 kcal/mol (eQuilibrator); KEGG R07833; MetaCyc R7-RXN
rxn07663 | R07873 | Caffeoyl-CoA + Pelargonidin 3-glucoside <=> CoA + Pelargonidin 3-O-(6-caffeoyl-beta-D-glucoside) | EC 2.3.1.-; KEGG R07873; also called caffeoyl-CoA:pelargonidin-3-O-glucoside 6''-O-acyltransferase
rxn07666 | R07876 | Caffeoyl-CoA + Pelargonin <=> CoA + Bisdemalonylsalvianin | EC 2.3.1.-; KEGG R07876; also called caffeoyl-CoA:pelargonidin 3,5-di-beta-D-glucoside 6''-O-acyltransferase
rxn07674 | R07884 | Malonyl-CoA + Pelargonidin 3-O-(6-O-malonyl-beta-D-glucoside) <=> CoA + Pelargonidin 3-O-3'',6''-O-dimalonylglucoside | EC 2.3.1.-; dG'0 1.5 +/- 0.6 kcal/mol (eQuilibrator); KEGG R07884
rxn07675 | R07885 | Malonyl-CoA + Cyanidin-3-(6'-malonylglucoside) <=> CoA + Cyanidin 3-O-3'',6''-O-dimalonylglucoside | EC 2.3.1.-; dG'0 1.4 +/- 0.6 kcal/mol (eQuilibrator); KEGG R07885
rxn07676 | R07886 | Malonyl-CoA + Delphinidin 3-O-(6-O-malonyl-beta-D-glucoside) <=> CoA + Delphinidin 3-O-3'',6''-O-dimalonylglucoside | EC 2.3.1.-; dG'0 1.3 +/- 0.6 kcal/mol (eQuilibrator); KEGG R07886
rxn07714 | R07924 | Albireodelphin <=> Gentiodelphin | EC 2.3.1.-; KEGG R07924; not balanced as written (MI:C:9/H:6/O:3)
rxn07716 | R07926 | Caffeoyl-CoA + Mirtillin <=> CoA + Delphinidin 3-O-(6-caffeoyl-beta-D-glucoside) | EC 2.3.1.-; KEGG R07926; also called caffeoyl-CoA:delphinidin-3-O-glucoside 6''-O-acyltransferase
rxn07717 | R07927 | 4-Coumaroyl-CoA + Pelargonidin 3-glucoside <=> CoA + Pelargonidin 3-(6-p-coumaroyl)glucoside | EC 2.3.1.-; KEGG R07927; also called 4-hydroxycinnamoyl-CoA:pelargonidin-3-O-glucoside 6''-O-acyltransferase
rxn07718 | R07928 | Caffeoyl-CoA + Cyanidin 3-O-glucoside <=> CoA + Cyanidin 3-(6-p-caffeoyl)glucoside | EC 2.3.1.-, 2.3.1.215; KEGG R07928; MetaCyc RXN-16783; also called anthocyanidin 3-glucoside acyltransferase; caffeoyl-CoA:cyanidin-3-O-glucoside 6''-O-acyltransferase
rxn07719 | R07929 | 4-Coumaroyl-CoA + Mirtillin <=> CoA + Delphinidin 3-(6-p-coumaroyl)glucoside | EC 2.3.1.-; KEGG R07929; also called 4-hydroxycinnamoyl-CoA:delphinidin-3-O-glucoside 6''-O-acyltransferase
rxn07777 | malonyl-CoA:cinnamoyl-CoA malonyltransferase (cyclizing) | 3 H+ + 3 Malonyl-CoA + Cinnamoyl-CoA => 4 CoA + 3 CO2 + Pinocembrin chalcone | EC 2.3.1.-, 2.3.1.74; KEGG R07987; MetaCyc RXN-7645
rxn07880 | 7-methyl-3-oxo-6-octenoyl-CoA:acetyl-CoA C-acyltransferase | CoA + 7-Methyl-3-oxo-6-octenoyl-CoA <=> Acetyl-CoA + 5-Methylhex-4-enoyl-CoA | EC 2.3.1.-, 2.3.1.16; dG'0 -7.4 +/- 0.4 kcal/mol (eQuilibrator); KEGG R08091; MetaCyc RXN-11917; also called 7-methyl-3-oxo-6-octenoyl-CoA thiolase
rxn07884 | 3-methylcrotonyl-CoA:acetyl-CoA C-acyltransferase | CoA + 5-Methyl-3-oxo-4-hexenoyl-CoA <=> Acetyl-CoA + Dimethylacryloyl-CoA | EC 2.3.1.-, 2.3.1.16; dG'0 -7.4 +/- 0.4 kcal/mol (eQuilibrator); KEGG R08095; MetaCyc RXN-11921; also called 5-methyl-3-oxo-4-hexenoyl-CoA thiolase
rxn08861 | malonyl-[acyl-carrier-protein] carboxy-lyase | Malonyl-acyl-carrierprotein- <=> CO2 + Acetyl-ACP | EC 2.3.1.-, 2.3.1.41, 4.1.1.-, 4.1.1.87; KEGG R09482; MetaCyc MALONYL-ACPDECARBOX-RXN; BiGG MACPD; Rhea 24460, 24461, 24462, 24463; also called Malonyl-ACP decarboxylase
rxn11409 | TDPFUCACTRANS-RXN.c | Acetyl-CoA + dTDP-4-amino-4,6-dideoxy-D-galactose <=> CoA + H+ + dTDP-4-acetamido-4,6-dideoxy-D-galactose | EC 2.3.1.-, 2.3.1.210; dG'0 -4.7 +/- 0.6 kcal/mol (eQuilibrator); KEGG R10142; MetaCyc TDPFUCACTRANS-RXN; BiGG TDPADGAT; Rhea 34443, 34444, 34445, 34446; also called acetyl-CoA:dTDP-4-amino-4,6-dideoxy-alpha-D-galactose N-acetyltransferase; dTDP-4-amino-4,6-dideoxy-D-glucose acetyltransferase
rxn11685 | RXN-9309.c | Staphyloxanthin => Glycosyl-4,4'-diaponeurosporenoate + 12-Methyltetradecanoic acid | EC 2.3.1.-; MetaCyc RXN-9309; not balanced as written (MI:H:-1/O:-1|CI:1)
rxn11707 | rxn11707 | Paclitaxel => 3'-N-Debenzoyltaxol | EC 2.3.1.-; not balanced as written (MI:C:7/H:3/O:1|CI:-1)
rxn11920 | rxn11920 | 2 (R)-3-Hydroxybutanoyl-CoA + ((R)-3-Hydroxybutanoyl)(n-2) <=> 2 CoA + Poly-beta-hydroxybutyrate | EC 2.3.1.-; not balanced as written (MI:C:-12/H:-18/O:-7/R:1|CI:1)
rxn12020 | benzoyl-CoA:3'-N-debenzoyltaxol 3'-N-benzoyltransferase | Benzoyl-CoA + 3'-N-Debenzoyltaxol <=> CoA + H+ + Paclitaxel | EC 2.3.1.-; dG'0 -6.6 +/- 0.5 kcal/mol (eQuilibrator); KEGG R08171; MetaCyc RXN-8859; Rhea 33687, 33688, 33689, 33690
rxn12079 | (R)-phenyllactyl-CoA:tropine O-phenyllactyltransferase | Littorine => Tropine + PLCT | EC 2.3.1.-; KEGG R08432; not balanced as written (MI:H:-1/O:-1|CI:1)
rxn13998 | feruloyl-CoA:malonyl-CoA C-feruloyltransferase (decarboxylating) | H+ + Malonyl-CoA + Feruloyl-CoA <=> CoA + CO2 + Feruloyl-diketide-CoA | EC 2.3.1.-; KEGG R08806; MetaCyc RXN-11221
rxn14043 | acetyl-CoA:demethylphosphinothricin N-acetyltransferase | Acetyl-CoA + Demethylphosphinothricin <=> CoA + H+ + N-Adpt | EC 2.3.1.-, 2.3.1.183; KEGG R08871; MetaCyc RXN-10837
rxn14051 | p-coumaroyl-CoA:p-coumaroyl-diketide-CoA C-coumaroyltransferase (thioester-hydrolysing and decarboxylating) | H2O + 4-Coumaroyl-CoA + p-Coumaroyl-diketide-CoA <=> 2 CoA + CO2 + Bisdemethoxycurcumin | EC 2.3.1.-, 2.3.1.219; KEGG R08807; MetaCyc RXN-11223; also called bisdemethoxycurcumin synthase; p-coumaroyl-CoA:p-coumaroyl-diketide-CoA C-coumaroyltransferase(thioester-hydrolysing and decarboxylating)
rxn14065 | feruloyl-CoA:feruloyl-diketide-CoA C-feruloyltransferase (thioester-hydrolysing and decarboxylating) | H2O + Feruloyl-CoA + Feruloyl-diketide-CoA <=> 2 CoA + CO2 + Curcumin | EC 2.3.1.-, 2.3.1.217; KEGG R08810; MetaCyc RXN-11226; also called feruloyl-CoA:feruloyl-diketide-CoA C-feruloyltransferase(thioester-hydrolysing and decarboxylating); feruloyl-CoA:feruloylacetyl-CoA feruloyltransferase (curcumin-forming)
rxn14211 | 1-O-feruloyl-beta-D-glucose:betanin feruloyltransferase | Betanin + 1-Feruloyl-D-glucose <=> D-Glucose + Lampranthin II | EC 2.3.1.-; dG'0 -1.7 +/- 0.4 kcal/mol (eQuilibrator); KEGG R08823
rxn14242 | 2-amino-4-ketopentanoate thiolase | Acetyl-CoA + D-Alanine <=> CoA + 2-Amino-4-oxopentanoate | EC 2.3.1.-; KEGG R00399; Rhea 51436, 51437, 51438, 51439; also called acetyl-CoA:D-alanine C-acyltransferase
rxn14243 | p-coumaroyl-CoA:malonyl-CoA C-coumaroyltransferase (decarboxylating) | H+ + Malonyl-CoA + 4-Coumaroyl-CoA <=> CoA + CO2 + p-Coumaroyl-diketide-CoA | EC 2.3.1.-, 2.3.1.218; KEGG R08805; MetaCyc RXN-11220
rxn14284 | feruloyl-CoA:p-Coumaroyl-diketide-CoA C-feruloyltransferase (thioester-hydrolysing and decarboxylating) | H2O + Feruloyl-CoA + p-Coumaroyl-diketide-CoA <=> 2 CoA + CO2 + Demethoxycurcumin | EC 2.3.1.-, 2.3.1.217; KEGG R08808; MetaCyc RXN-11224; also called feruloyl-CoA:p-Coumaroyl-diketide-CoA C-feruloyltransferase(thioester-hydrolysing and decarboxylating)
rxn14335 | 1-O-feruloyl-beta-D-glucose:amaranthin feruloyltransferase | Amaranthin + 1-Feruloyl-D-glucose <=> D-Glucose + Celosianin II | EC 2.3.1.-; dG'0 -0.2 +/- 0.3 kcal/mol (eQuilibrator); KEGG R08819; MetaCyc RXN-8493
rxn14400 | p-coumaroyl-CoA:feruloyl-diketide-CoA C-coumaroyltransferase (thioester-hydrolysing and decarboxylating) | H2O + 4-Coumaroyl-CoA + Feruloyl-diketide-CoA <=> 2 CoA + CO2 + Demethoxycurcumin | EC 2.3.1.-; KEGG R08809; MetaCyc RXN-11225; also called p-coumaroyl-CoA:feruloyl-diketide-CoA C-coumaroyltransferase(thioester-hydrolysing and decarboxylating)
rxn15455 | R04254 | (R)-3-Hydroxybutanoyl-CoA <=> CoA + Poly-beta-hydroxybutyrate | EC 2.3.1.-; KEGG R04254; also called poly(R)-hydroxyalkanoic acid synthase, class I;Acyltransferases; not balanced as written (MI:R:2)
rxn15736 | R08430 | Benzoyl-CoA + Methyl ecgonine <=> CoA + Cocaine | EC 2.3.1.-; dG'0 0.2 +/- 0.6 kcal/mol (eQuilibrator); KEGG R08430; MetaCyc RXN-9201
rxn15802 | 1-O-feruloyl-beta-D-glucose:amaranthin feruloyltransferase | Amaranthin + 1-Feruloyl-D-glucose <=> beta-D-Glucose + Celosianin II | EC 2.3.1.-; dG'0 -0.0 +/- 0.0 kcal/mol (eQuilibrator); KEGG R08819; MetaCyc RXN-8493
rxn15803 | 1-O-feruloyl-beta-D-glucose:amaranthin feruloyltransferase | Amaranthin + 1-Feruloyl-D-glucose <=> Celosianin II + alpha-D-Glucose | EC 2.3.1.-; dG'0 -0.0 +/- 0.0 kcal/mol (eQuilibrator); KEGG R08819
rxn15806 | 1-O-feruloyl-beta-D-glucose:betanin feruloyltransferase | Betanin + 1-Feruloyl-D-glucose <=> beta-D-Glucose + Lampranthin II | EC 2.3.1.-; dG'0 -1.5 +/- 0.2 kcal/mol (eQuilibrator); KEGG R08823
rxn15807 | 1-O-feruloyl-beta-D-glucose:betanin feruloyltransferase | Betanin + 1-Feruloyl-D-glucose <=> Lampranthin II + alpha-D-Glucose | EC 2.3.1.-; dG'0 -1.5 +/- 0.2 kcal/mol (eQuilibrator); KEGG R08823
rxn15887 | R08983 | 3 4-Coumaroyl-CoA + Spermidine <=> 3 CoA + 3 H+ + N1,N5,N10-Tricoumaroyl spermidine | EC 2.3.1.-; KEGG R08983; MetaCyc RXN-11257
rxn15902 | acyl-CoA:1-acyl-sn-glycero-3-phosphoinositol O-acyltransferase | Acyl-CoA + 1-Acylglycerophosphoinositol <=> CoA + Phosphatidylinositol | EC 2.3.1.-; KEGG R09034
rxn15903 | acyl-CoA:1-acyl-sn-glycero-3-phosphoserine O-acyltransferase | Acyl-CoA + 1-Acyl-sn-glycero-3-phosphoserine <=> CoA + ps_BS | EC 2.3.1.-; KEGG R09035
rxn15904 | acyl-CoA:1-acyl-sn-glycero-3-phosphoglycerol O-acyltransferase | Acyl-CoA + 1-Acyl-sn-glycero-3-phosphoglycerol <=> CoA + Phosphatidylglycerol | EC 2.3.1.-; KEGG R09036
rxn15905 | R09037 | Acyl-CoA + Monolysocardiolipin <=> CoA + Cardiolipin | EC 2.3.1.-; KEGG R09037
rxn16116 | 4-coumaroyl-CoA:putrescine N4-coumaroyltransferase | Putrescine + 4-Coumaroyl-CoA <=> CoA + H+ + p-Coumaroylputrescine | EC 2.3.1.-; dG'0 -6.3 +/- 0.5 kcal/mol (eQuilibrator); KEGG R09256
rxn16117 | feruloyl-CoA:putrescine feruloyltransferase | Putrescine + Feruloyl-CoA <=> CoA + H+ + Subaphyllin | EC 2.3.1.-; dG'0 -6.3 +/- 0.5 kcal/mol (eQuilibrator); KEGG R09257
rxn16118 | R09258 | 8 H+ + 8 Malonyl-CoA + ACP <=> 8 CoA + 8 CO2 + 3,5,7,9,11,13,15-Heptaoxo-hexadecanoyl-[acp] | EC 2.3.1.-; KEGG R09258; not balanced as written (MI:C:-11/H:-21/N:-2/O:-7/P:-1|CI:2)
rxn16256 | acyl-CoA:malonyl-CoA C-acyltransferase (decarboxylating) | H+ + Malonyl-CoA + Acyl-CoA <=> CoA + CO2 + 3-Oxoacyl-CoA | EC 2.3.1.-; KEGG R09419
rxn16683 | acetyl-CoA:UDP-4-amino-4,6-dideoxy-N-acetyl-beta-L-altrosamine 4-N-acetyltransferase | Acetyl-CoA + UDP-4-amino-4,6-dideoxy-N-acetyl-beta-L-altrosamine <=> CoA + H+ + UDP-2,4-bis(acetamido)-2,4,6-trideoxy-beta-L-altropyranose | EC 2.3.1.-, 2.3.1.202; dG'0 -6.0 +/- 0.5 kcal/mol (eQuilibrator); KEGG R09842; Rhea 34155, 34156, 34157, 34158
rxn19481 | DIGLUCO-DOCOSANOATE-ACETYLATION-RXN.c | Acetyl-CoA + 13-Sophorosyloxydocosanoic acid <=> CoA + 13-[O(2')-beta-D-glucopyranosyl-beta-D-glucopyranosyloxy]docosanoate O(6'')-acetate | EC 2.3.1.-; dG'0 0.1 +/- 0.6 kcal/mol (eQuilibrator); MetaCyc DIGLUCO-DOCOSANOATE-ACETYLATION-RXN
rxn19482 | DIGLUCOACETYL-DOCOSANOATE-ACETYL-RXN.c | Acetyl-CoA + 13-[O(2')-beta-D-glucopyranosyl-beta-D-glucopyranosyloxy]docosanoate O(6'')-acetate <=> CoA + 13-[O(2')-beta-D-glucopyranosyl-beta-D-glucopyranosyloxy]docosanoate O(6'),O(6'')-diacetate | EC 2.3.1.-; dG'0 0.1 +/- 0.6 kcal/mol (eQuilibrator); MetaCyc DIGLUCOACETYL-DOCOSANOATE-ACETYL-RXN
rxn19735 | FTRMBARK-RXN.c | 5-formyl-H4SPT + Methanofurans <=> H+ + tetrahydrosarcinapterin + Formyl-methanofurans | EC 2.3.1.-; MetaCyc FTRMBARK-RXN
rxn20026 | LAUROYLACYLTRAN-RXN.p | kdo2-lipid iva + Dodecanoyl-ACP <=> Lauroyl-KDO2-lipid IV(A) + ACP | EC 2.3.1.-, 2.3.1.241; KEGG R05146; MetaCyc LAUROYLACYLTRAN-RXN; Rhea 28442, 28443, 28444, 28445; obsolete duplicate of rxn06865
rxn20223 | MYRISTOYLACYLTRAN-RXN.c | Lauroyl-KDO2-lipid IV(A) + Myristoyl-ACPs <=> kdo2-lipid a + ACP | EC 2.3.1.-, 2.3.1.243; MetaCyc MYRISTOYLACYLTRAN-RXN
rxn20224 | MYRISTOYLACYLTRAN-RXN.p | Lauroyl-KDO2-lipid IV(A) + Myristoyl-ACPs <=> kdo2-lipid a + ACP | EC 2.3.1.-, 2.3.1.243; MetaCyc MYRISTOYLACYLTRAN-RXN; obsolete duplicate of rxn20223
rxn20225 | MYRPALMTRAN-RXN.c | KDO2-(palmitoleoyl)-lipid IVA + Myristoyl-ACPs <=> ACP + cold adapted KDO(2)-lipid (A) | EC 2.3.1.-; MetaCyc MYRPALMTRAN-RXN
rxn20226 | MYRPALMTRAN-RXN.p | KDO2-(palmitoleoyl)-lipid IVA + Myristoyl-ACPs <=> ACP + cold adapted KDO(2)-lipid (A) | EC 2.3.1.-; MetaCyc MYRPALMTRAN-RXN; obsolete duplicate of rxn20225
rxn20500 | palmitoleoyl [acyl-carrier-protein]-dependent acyltransferase | kdo2-lipid iva + Palmitoleoyl-ACPs <=> ACP + KDO2-(palmitoleoyl)-lipid IVA | EC 2.3.1.-, 2.3.1.242; MetaCyc PALMITOTRANS-RXN; also called palmitoleoyl ACP-dependent acyltransferase
rxn20501 | palmitoleoyl [acyl-carrier-protein]-dependent acyltransferase | kdo2-lipid iva + Palmitoleoyl-ACPs <=> ACP + KDO2-(palmitoleoyl)-lipid IVA | EC 2.3.1.-, 2.3.1.242; MetaCyc PALMITOTRANS-RXN; also called palmitoleoyl ACP-dependent acyltransferase; obsolete duplicate of rxn20500
rxn20830 | RXN-10059.c | H+ + Malonyl-CoA + Lignoceroyl-ACPs <=> CoA + CO2 + 3-oxo-cerotoyl-ACPs | EC 2.3.1.-; MetaCyc RXN-10059
rxn20831 | RXN-10060.c | NADPH + H+ + 3-oxo-cerotoyl-ACPs <=> NADP + R-3-hydroxycerotoyl-ACPs | EC 2.3.1.-; MetaCyc RXN-10060
rxn20832 | 3-hydroxycerotyl-[acp] dehydrase | R-3-hydroxycerotoyl-ACPs <=> H2O + Trans-D2-hexacos-2-enoyl-ACPs | EC 2.3.1.-; MetaCyc RXN-10061
rxn20833 | trans-hexacos-2-enoyl-[acp] reductase | NADH + H+ + Trans-D2-hexacos-2-enoyl-ACPs <=> NAD + Cerotoyl-ACPs | EC 2.3.1.-; MetaCyc RXN-10062
rxn21042 | RXN-10687.c | 3 H+ + 3 Malonyl-CoA + Hexanoyl-CoA => 4 CoA + 4 CO2 + 5-n-amylresorcinol | EC 2.3.1.-; MetaCyc RXN-10687
rxn21043 | RXN-10688.c | 2 H+ + 2 Malonyl-CoA + Hexanoyl-CoA <=> 3 CoA + 2 CO2 + triketide pyrone | EC 2.3.1.-; MetaCyc RXN-10688; Rhea 43452, 43453, 43454, 43455
rxn21044 | RXN-10689.c | 3 H+ + 3 Malonyl-CoA + Hexanoyl-CoA <=> 4 CoA + 3 CO2 + tetraketide pyrone | EC 2.3.1.-; MetaCyc RXN-10689
rxn21081 | RXN-10725.c | 5 H+ + 6 Malonyl-CoA => H2O + 6 CoA + 6 CO2 + hexaketide pyrone | EC 2.3.1.-; MetaCyc RXN-10725
rxn21088 | RXN-10733.c | 6 H+ + 7 Malonyl-CoA => H2O + 7 CoA + 7 CO2 + heptaketide pyrone | EC 2.3.1.-; MetaCyc RXN-10733
rxn21089 | RXN-10734.c | 7 H+ + 8 Malonyl-CoA => H2O + 8 CoA + 8 CO2 + SEK4 | EC 2.3.1.-; MetaCyc RXN-10734
rxn21423 | RXN-11132.c | H2O + ginsenoside Rb1 <=> beta-D-Glucose + ginsenoside Rd | EC 2.3.1.-; dG'0 -1.6 +/- 0.4 kcal/mol (eQuilibrator); MetaCyc RXN-11132
rxn21425 | RXN-11134.c | H2O + gypenoside XVII <=> beta-D-Glucose + ginsenoside F2 | EC 2.3.1.-; dG'0 -1.6 +/- 0.4 kcal/mol (eQuilibrator); MetaCyc RXN-11134
rxn21429 | RXN-11139.c | H2O + ginsenoside Rd => beta-D-Glucose + 20(S)-ginsenoside Rg3 | EC 2.3.1.-; MetaCyc RXN-11139
rxn21431 | RXN-11142.c | H2O + 20(S)-ginsenoside Rg3 <=> beta-D-Glucose + ginsenoside Rh2 | EC 2.3.1.-; dG'0 -3.1 +/- 0.5 kcal/mol (eQuilibrator); MetaCyc RXN-11142
rxn21457 | RXN-11171.c | H+ + Malonyl-CoA + 2-hydroxybenzoyl-CoA <=> CoA + CO2 + 3-oxomelilotoyl-CoA | EC 2.3.1.-; MetaCyc RXN-11171
rxn21583 | RXN-11258.c | Spermidine + 3 Caffeoyl-CoA => 3 CoA + 3 H+ + N1,N5,N10-Tricaffeoyl spermidine | EC 2.3.1.-; MetaCyc RXN-11258
rxn21584 | RXN-11259.c | Spermidine + 3 Feruloyl-CoA <=> 3 CoA + 3 H+ + N1,N5,N10-Triferuloyl spermidine | EC 2.3.1.-, 2.3.1.M34; MetaCyc RXN-11259
rxn21851 | RXN-11468.c | 3 H+ + 3 Malonyl-CoA + 4-hydroxydihydrocinnamoyl-CoA => 4 CoA + 3 CO2 + Phloretin | EC 2.3.1.-, 2.3.1.74; MetaCyc RXN-11468
rxn22820 | RXN-12361.c | 2 Malonyl-acyl-carrierprotein- <=> 2 CO2 + Acetoacetyl-ACP + ACP | EC 2.3.1.-; MetaCyc RXN-12361
rxn22821 | RXN-12361.m | 2 Malonyl-acyl-carrierprotein- <=> 2 CO2 + Acetoacetyl-ACP + ACP | EC 2.3.1.-; MetaCyc RXN-12361; obsolete duplicate of rxn22820
rxn22841 | RXN-12383.c | 2 1,2-Diacyl-sn-glycerol <=> CPD-409 + Triacylglycerols | EC 2.3.1.-; MetaCyc RXN-12383
rxn22842 | RXN-12383.v | 2 1,2-Diacyl-sn-glycerol <=> CPD-409 + Triacylglycerols | EC 2.3.1.-; MetaCyc RXN-12383; obsolete duplicate of rxn22841
rxn22899 | L-ornithine N-acyltransferase | Ornithine + (R)-3-Hydroxyacyl-[acyl-carrier protein] <=> ACP + LYSO-ORNITHINE-LIPIDS | EC 2.3.1.-, 2.3.2.30; MetaCyc RXN-12431; not balanced as written (MI:H:-1/R:1|CI:-2)
rxn22900 | lyso-ornithine lipid O-acyltransferase | Acyl-[acyl-carrier protein] + LYSO-ORNITHINE-LIPIDS <=> ACP + ORNITHINE-LIPIDS | EC 2.3.1.-, 2.3.1.270; MetaCyc RXN-12432; not balanced as written (MI:C:10/H:19/N:2/O:7/P:1|CI:-2)
rxn22978 | RXN-12534.c | Malonyl-CoA + S-Substituted-L-Cysteines <=> CoA + H+ + N-Malonyl-L-Cysteine-S-Conjugate | EC 2.3.1.-; MetaCyc RXN-12534
rxn23093 | RXN-12667.c | Ornithine => L-N-delta-acetylornithine | EC 2.3.1.-; MetaCyc RXN-12667; not balanced as written (MI:C:2/H:1/O:1|CI:-1)
rxn23094 | RXN-12668.c | H2O + 4-Coumaroyl-CoA + 3-Oxooctanoyl-CoA <=> 2 CoA + CO2 + 1-(4-Hydroxyphenyl)-1-decene-3,5-dione | EC 2.3.1.-; MetaCyc RXN-12668
rxn23110 | RXN-12695.c | Malonyl-CoA + 2-naphthol glucoside <=> CoA + 2-naphthol 6'-O-malonylglucoside | EC 2.3.1.-; dG'0 0.7 +/- 0.6 kcal/mol (eQuilibrator); MetaCyc RXN-12695
rxn23113 | RXN-12697.c | Malonyl-CoA + 1-naphthol glucoside <=> CoA + 1-naphthol 6'-O-malonylglucoside | EC 2.3.1.-; dG'0 0.7 +/- 0.6 kcal/mol (eQuilibrator); MetaCyc RXN-12697
rxn23116 | RXN-12699.c | Malonyl-CoA + 4-methylumbelliferyl glucoside <=> CoA + 4-methylumbelliferone 6'-O-malonylglucoside | EC 2.3.1.-; dG'0 0.7 +/- 0.6 kcal/mol (eQuilibrator); MetaCyc RXN-12699
rxn23148 | 3-oxo-23,24-bisnorchol-4-en-17-ol-22-oyl-CoA lyase | 3-oxo-23,24-bisnorchol-4-en-17-ol-22-oyl-CoA <=> Propionyl-CoA + Androstenedione | EC 2.3.1.-; MetaCyc RXN-12745
rxn23244 | 8,8a-deoxyoleandolide synthase | 6 NADPH + Acetyl-CoA + 12 H+ + 6 D-methylmalonyl-CoA => H2O + 6 NADP + 7 CoA + 6 CO2 + 8,8a-Deoxyoleandolide | EC 2.3.1.-; MetaCyc RXN-12914
rxn23335 | GcvH:[lipoyl domain] amidotransferase | Lipoyl-Protein + Octanoylated-Gcv-H <=> Gcv-H + Octanoylated-domains | EC 2.3.1.-; MetaCyc RXN-13036; not balanced as written (CPDFORMERROR)
rxn23394 | glycerol-3-phosphate 2-O-acyltransferase | Glycerol-3-phosphate + ACYL-COA <=> CoA + 2-Acyl-sn-glycerol-3-phosphates | EC 2.3.1.-; MetaCyc RXN-13112
rxn23503 | hexadeca-3,6,9,12-tetraene-16-oyl-CoA hexadeca-3,6,9,12-tetraene-16-oate transferase | 2 hexadeca-4,7,10,13-tetraene-1-oyl-CoA <=> CoA + hentriaconta-3,6,9,12,19,22,25,28-octaene-16-one-15-oyl-CoA | EC 2.3.1.-; dG'0 6.5 +/- 0.5 kcal/mol (eQuilibrator); MetaCyc RXN-13245
rxn23511 | UDP-4-amino-4,6-dideoxy-alpha-D-N-acetyl-D-glucosamine N-acetyltransferase | Acetyl-CoA + UDP-4-amino-4,6-dideoxy-alpha-D-N-acetyl-D-glucosamine <=> CoA + H+ + UDP-2,4-diacetamido-2,4,6-trideoxy-alpha-D-glucopyranose | EC 2.3.1.-, 2.3.1.203; dG'0 -6.0 +/- 0.5 kcal/mol (eQuilibrator); MetaCyc RXN-13253; Rhea 34159, 34160, 34161, 34162
rxn23512 | palmitoyl-[acp] elongase/decarboxylase | 4 H+ + Malonyl-CoA + Palmitoyl-ACP <=> CoA + 2 CO2 + ACP + 1-heptadecene | EC 2.3.1.-; MetaCyc RXN-13258; not balanced as written (CI:-3)
rxn23513 | heptadecanoyl-[acp] elongase/decarboxylase | 3 H+ + Malonyl-CoA + Heptadecanoyl-ACPs <=> CoA + 2 CO2 + ACP + 1-octadecene | EC 2.3.1.-; MetaCyc RXN-13259; not balanced as written (MI:C:-3/H:-4/N:-1/O:-1/R:-1|CI:-4)
rxn23514 | fatty-acyl-[acp] elongase/decarboxylase | Malonyl-CoA + Long-Chain-Acyl-ACPs <=> CoA + 2 CO2 + ACP + Terminal-Olefins | EC 2.3.1.-; MetaCyc RXN-13260; not balanced as written (MI:C:-15/H:-25/N:-1/O:-1/R:-1|CI:-1)
rxn23515 | stearoyl-[acp] elongase/decarboxylase | 4 H+ + Malonyl-CoA + Stearoyl-[acyl-carrier protein] <=> CoA + 2 CO2 + ACP + 1-nonadecene | EC 2.3.1.-; MetaCyc RXN-13261; not balanced as written (CI:-3)
rxn23551 | RXN-13312.c | H+ + Malonyl-CoA + strcoa <=> CoA + CO2 + 3-oxo-arachidoyl-CoA | EC 2.3.1.-; MetaCyc RXN-13294, RXN-13312; Rhea 35319, 35320, 35321, 35322; also called 3-oxo-arachidoyl-CoA synthase
rxn23552 | 3-oxo-arachidoyl-CoA synthase | H+ + Malonyl-CoA + strcoa <=> CoA + CO2 + 3-oxo-arachidoyl-CoA | EC 2.3.1.-; MetaCyc RXN-13294, RXN-13312; Rhea 35319, 35320, 35321, 35322; obsolete duplicate of rxn23551, rxn23553